Glutamate 5-kinase (PRO1, YDR300C, UniProt P32264); also called GK, Gamma-glutamyl kinase

Organism: Saccharomyces cerevisiae S288C
EC: 2.7.2.11
Location: Cytoplasm
General function: Involved in cellular amino acid biosynthetic process
Specific function: Catalyzes the transfer of a phosphate group to glutamate to form glutamate 5-phosphate which rapidly cyclizes to 5- oxoproline

Reactions:
L-Glutamic acid + Adenosine triphosphate => ADP + γ-L-glutamyl 5-phosphate
Adenosine triphosphate + L-Glutamic acid => L-Glutamic acid 5-phosphate + ADP

Pathways:
Proline Metabolism (PW002365); Arginine and proline metabolism (ec00330)

Metabolites:
Adenosine triphosphate; L-Glutamic acid 5-phosphate; L-Glutamic acid; ADP; γ-L-glutamyl 5-phosphate

Gene Ontology:
Component: cell part; intracellular part; cytoplasm
Function: transferase activity, transferring phosphorus-containing groups; binding; nucleic acid binding; RNA binding; phosphotransferase activity, carboxyl group as acceptor; catalytic activity; glutamate 5-kinase activity; transferase activity
Process: cellular metabolic process; cellular amino acid and derivative metabolic process; cellular amino acid metabolic process; glutamine family amino acid metabolic process; cellular amino acid biosynthetic process; proline metabolic process; proline biosynthetic process; metabolic process

References:
PMID 1350780, PMID 9169867, PMID 14562106